Catecholamine
KEGG compound C02012

## Properties
Formula: C8H9NO2R2

## Cross-references
PubChem: 5108
ChEBI: 33567
